LINC01702 (Homo sapiens): relations recorded in Comparative Toxicogenomics Database

LINC01702 is affected by sodium arsenite [PMID 29301061].